Organism: Streptococcus pneumoniae (strain Hungary19A-6)

Sub-pathway: L-asparagine from L-aspartate (ammonia route)
Step 1 of 1: Aspartate--ammonia ligase, gene asnA (SPH_2113), UniProt B1I8S4, EC 6.3.1.1
  L-aspartate + NH4(+) + ATP = L-asparagine + AMP + diphosphate + H(+) [RHEA:11372]
  Location: Cytoplasm
  Evidence for the pathway: by sequence model

Pathway: L-asparagine biosynthesis (amino-acid biosynthesis) in Streptococcus pneumoniae (strain Hungary19A-6).
